Curated chemical-gene interactions, Comparative Toxicogenomics Database
Organism: Mus musculus

Interactions in context:
- [the compound binds to and results in increased activity of HTR2C protein] which results in increased susceptibility to Cocaine (PMID 10541732)

Compound: 6-chloro-2-(1-piperazinyl)pyrazine (MeSH C014896)
